# Dihydrokaempferol + NADH + H+ <=> 2-Hydroxy-1-(2,4,6-trihydroxyphenyl)-3-(4-hydroxyphenyl)propan-1-one + NAD+
KEGG reaction R13071

Equation:
Dihydrokaempferol + NADH + H+ <=> 2-Hydroxy-1-(2,4,6-trihydroxyphenyl)-3-(4-hydroxyphenyl)propan-1-one + NAD+

Compounds:
- NAD+ (C00003, C21H28N7O14P2)
- NADH (C00004, C21H29N7O14P2)
- H+ (C00080, H)
- Dihydrokaempferol (C00974, C15H12O6)
- 2-Hydroxy-1-(2,4,6-trihydroxyphenyl)-3-(4-hydroxyphenyl)propan-1-one (C22565)

Substrate-product pairs:
- Dihydrokaempferol / 2-Hydroxy-1-(2,4,6-trihydroxyphenyl)-3-(4-hydroxyphenyl)propan-1-one (RC03576)

Comment:
- NADH-dependent flavonol reductase

References:
- Braune A et al. An NADH-Dependent Reductase from Eubacterium ramulus Catalyzes the Stereospecific Heteroring Cleavage of Flavanones and Flavanonols. Appl Environ Microbiol 85:e01233-19 (2019) PMID:31375488
